Pathway: Endometrial cancer
KEGG reference pathway map05213
Class: Human Diseases > Cancer: specific types

Endometrial cancer (EC) is the most common gynaecological malignancy and the fourth most common malignancy in women in the developed world after breast, colorectal and lung cancer. Two types of endometrial carcinoma are distinguished with respect to biology and clinical course. Type-I carcinoma is related to hyperestrogenism by association with endometrial hyperplasia, frequent expression of estrogen and progesterone receptors and younger age, whereas type-II carcinoma is unrelated to estrogen, associated with atrophic endometrium, frequent lack of estrogen and progesterone receptors and older age. The morphologic differences in these cancers are mirrored in their molecular genetic profile with type I showing defects in DNA-mismatch repair and mutations in PTEN, K-ras, and beta-catenin, and type II showing aneuploidy, p53 mutations, and her2/neu amplification.

[Interactions and regulation]
Key: -> activation, -| inhibition, => induced expression, =| repressed expression, --- binding, -+- dissociation, ..> indirect effect, -/- lost interaction, ... state change.
PTEN -/- Phosphatidylinositol-3,4,5-trisphosphate
EGF -> EGFR
EGFR -> PIK3CA_B_D/PIK3R1_2_3; GRB2
GRB2 -> SOS
SOS -> HRAS/KRAS/NRAS
HRAS/KRAS/NRAS -> BRAF/RAF1/ARAF
BRAF/RAF1/ARAF -> MAP2K1/MAP2K2 (phosphorylation)
MAP2K1/MAP2K2 -> ERK (phosphorylation)
ERK -> ELK1 (phosphorylation)
PIK3CA_B_D/PIK3R1_2_3 is linked to PDPK1 and ILK via Phosphatidylinositol-3,4,5-trisphosphate
ILK -> AKT (phosphorylation)
AKT -| CASP9; BAD; FOXO3 (phosphorylation)
PDPK1 -> AKT (phosphorylation)
KRAS -> BRAF/RAF1/ARAF
the complex of AXIN1/AXIN2 + GSK3B + APC -/- CTNNB1
CTNNB1 -> TCF7 group (TCF7, TCF7L1, TCF7L2, LEF1)
TCF7 group => MYC; CCND1
TP53 -/- CDKN1A; GADD45; BAX; BAK; DDB2; POLK

[Orthologs on the map]
phosphatidylinositol-4,5-bisphosphate 3-kinase catalytic subunit alpha/beta/delta (PIK3CA_B_D, K00922) [EC 2.7.1.153]: human PIK3CA, PIK3CB, PIK3CD, PIK3CG
phosphatidylinositol-3,4,5-trisphosphate 3-phosphatase and dual-specificity protein phosphatase PTEN (PTEN, K01110) [EC 3.1.3.16, 3.1.3.48, 3.1.3.67]: human PTEN; budding yeast TEP1
adenomatosis polyposis coli protein (APC, K02085): human APC2, APC
catenin beta 1 (CTNNB1, K02105): human CTNNB1
axin 1 (AXIN1, K02157): human AXIN1
Bcl-2-antagonist of cell death (BAD, K02158): human BAD
apoptosis regulator BAX (BAX, K02159): human BAX
transcription factor 7 (TCF7, TCF-1, K02620): human TCF7
phosphoinositide-3-kinase regulatory subunit alpha/beta/delta (PIK3R1_2_3, K02649): human P3R3URF-PIK3R3, PIK3R5, PIK3R1, PIK3R2, PIK3R3
GTPase HRas (HRAS, K02833): human HRAS
glycogen synthase kinase 3 beta (GSK3B, K03083) [EC 2.7.11.26]: human GSK3B
son of sevenless (SOS, K03099): human SOS1, SOS2; budding yeast CDC25
DNA polymerase kappa (POLK, K03511) [EC 2.7.7.7]: human POLK
epidermal growth factor (EGF, K04357): human EGF
epidermal growth factor receptor (EGFR, ERBB1, K04361) [EC 2.7.10.1]: human EGFR
growth factor receptor-bound protein 2 (GRB2, K04364): human GRB2
B-Raf proto-oncogene serine/threonine-protein kinase (BRAF, K04365) [EC 2.7.11.1]: human BRAF
RAF proto-oncogene serine/threonine-protein kinase (RAF1, K04366) [EC 2.7.11.1]: human RAF1
mitogen-activated protein kinase kinase 1 (MAP2K1, MEK1, K04368) [EC 2.7.12.2]: human MAP2K1
mitogen-activated protein kinase kinase 2 (MAP2K2, MEK2, K04369) [EC 2.7.12.2]: human MAP2K2
mitogen-activated protein kinase 1/3 (ERK, MAPK1_3, K04371) [EC 2.7.11.24]: human MAPK1, MAPK3; budding yeast FUS3, KSS1
ETS domain-containing protein Elk-1 (ELK1, K04375): human ELK1
Myc proto-oncogene protein (MYC, K04377): human MYC
axin 2 (AXIN2, K04385): human AXIN2
caspase 9 (CASP9, K04399) [EC 3.4.22.62]: human CASP9
growth arrest and DNA-damage-inducible protein (GADD45, K04402): human GADD45G, GADD45A, GADD45B
tumor protein p53 (TP53, P53, K04451): human TP53
RAC serine/threonine-protein kinase (AKT, K04456) [EC 2.7.11.1]: human AKT3, AKT1, AKT2
transcription factor 7-like 1 (TCF7L1, K04490): human TCF7L1
transcription factor 7-like 2 (TCF7L2, K04491): human TCF7L2
lymphoid enhancer-binding factor 1 (LEF1, K04492): human LEF1
G1/S-specific cyclin-D1 (CCND1, K04503): human CCND1
receptor tyrosine-protein kinase erbB-2 (ERBB2, HER2, K05083) [EC 2.7.10.1]: human ERBB2
cadherin 1, type 1, E-cadherin (CDH1, CDHE, K05689): human CDH1
catenin alpha (CTNNA, K05691): human CTNNA1, CTNNA2, CTNNA3
integrin-linked kinase (ILK, K06272) [EC 2.7.11.1]: human ILK
3-phosphoinositide dependent protein kinase-1 (PDPK1, K06276) [EC 2.7.11.1]: human PDPK1; budding yeast PKH3, PKH1, PKH2
cyclin-dependent kinase inhibitor 1A (CDKN1A, P21, K06625): human CDKN1A
GTPase KRas (KRAS, KRAS2, K07827): human KRAS; budding yeast RAS2, RAS1
GTPase NRas (NRAS, K07828): human NRAS
DNA mismatch repair protein MLH1 (MLH1, K08734): human MLH1; budding yeast MLH1
A-Raf proto-oncogene serine/threonine-protein kinase (ARAF, ARAF1, K08845) [EC 2.7.11.1]: human ARAF
forkhead box protein O3 (FOXO3, K09408): human FOXO3
DNA damage-binding protein 2 (DDB2, K10140): human DDB2
Bcl-2 homologous antagonist/killer (BAK, BAK1, K14021): human BAK1

[Compounds]
Phosphatidylinositol-3,4,5-trisphosphate (C05981)

[Network elements (human)]
Mutation-activated KRAS/NRAS to ERK signaling pathway (N00012)
Mutation-inactivated PTEN to PI3K signaling pathway (N00052)
Mutation-activated CTNNB1 to Wnt signaling pathway (N00058)
Mutation-inactivated TP53 to transcription (N00115)

[Diseases]
Endometrial cancer (H00026)

[Related pathways]
MAPK signaling pathway (map04010)
ErbB signaling pathway (map04012)
Cytokine-cytokine receptor interaction (map04060)
Cell cycle (map04110)
p53 signaling pathway (map04115)
PI3K-Akt signaling pathway (map04151)
Wnt signaling pathway (map04310)
Adherens junction (map04520)

[References]
Ryan AJ et al. Endometrial cancer. Cell Tissue Res 322:53-61 (2005) doi:10.1007/s00441-005-1109-5
Lax SF. Molecular genetic pathways in various types of endometrial carcinoma: from a phenotypical to a molecular-based classification. Virchows Arch 444:213-23 (2004) doi:10.1007/s00428-003-0947-3
Shiozawa T and Konishi I. Early endometrial carcinoma: clinicopathology, hormonal aspects, molecular genetics, diagnosis, and treatment. Int J Clin Oncol 11:13-21 (2006) doi:10.1007/s10147-005-0546-1
Hecht JL and Mutter GL. Molecular and pathologic aspects of endometrial carcinogenesis. J Clin Oncol 24:4783-91 (2006) doi:10.1200/JCO.2006.06.7173
Matias-Guiu X et al. Molecular pathology of endometrial hyperplasia and carcinoma. Hum Pathol 32:569-77 (2001) doi:10.1053/hupa.2001.25929
Slomovitz BM et al. Her-2/neu overexpression and amplification in uterine papillary serous carcinoma. J Clin Oncol 22:3126-32 (2004) doi:10.1200/JCO.2004.11.154
Saffari B et al. Amplification and overexpression of HER-2/neu (c-erbB2) in endometrial cancers: correlation with overall survival. Cancer Res 55:5693-8 (1995) PMID:7585656
Kim D and Chung J. Akt: versatile mediator of cell survival and beyond. J Biochem Mol Biol 35:106-15 (2002) doi:10.5483/bmbrep.2002.35.1.106
PubMed ids linked to this entry: 11431710, 14747944, 15284264, 15947972, 16248975, 16508724, 17028294, 7585656
